Tricarboxylic acid cycle in Chloroherpeton thalassium (strain ATCC 35110 / GB-78)

Class: Carbohydrate metabolism

Sub-pathway: succinate from succinyl-CoA (ligase route)
Step 1 of 1: Succinate--CoA ligase [ADP-forming] subunit beta, gene sucC (Ctha_2267), UniProt B3QWF8, EC 6.2.1.5
  succinyl-CoA + ADP + phosphate => succinate + ATP + CoA [RHEA:17661]
  succinyl-CoA + GDP + phosphate => GTP + succinate + CoA [RHEA:22120]
  Cofactors: Mg(2+)
  Evidence for the pathway: by sequence model
